Pathway figure: Signaling mechanisms of CD271
Paper: Decoding the Role of CD271 in Melanoma. Anna Vidal, et al. Cancers (Basel). 2020 Sep;12(9):2460. PMC7564075, F4
Text mining of the figure suggests these Homo sapiens genes: SORT1, RTN4R, NTF4, NTF3, NTS, NGF, BDNF, TRAF6, GRB2, NRAS, RHOA, JUN, BRAF, ROCK1, ROCK2, LIMK1, EZR, RDX, MSN
Text mining of the figure suggests these Mus musculus genes: Sort1, Ntf3, Nts, Ngf, Bdnf, Traf6, Grb2, Nras, Rhoa, Jun, Braf, Rock1, Rock2, Limk1, Ezr, Rdx, Msn

Caption: Signaling mechanisms of CD271. First panel: in the absence or low expression of co-receptors, CD271 form homotetramers (homodimers are shown) and controls either cell survival via a RIP2-mediated activation of NFĸB and downstream pro-survival genes or apoptosis via TRAF6. The latter competes with RIP2 for binding to CD271 and activates JNK (c-Jun N-terminal kinases)/JUN signaling. Second panel: The activation of the typical mitogen-activated protein kinase pathway (MAPK) is triggered by binding of neurotrophins to the complex of CD271 and tropomyosin-related kinases (TRKs), leading to signaling processes mediated by ERK1/2 (extracellular-regulated kinases) or PI3K (phosphatidylinositol 3-kinases) promoting proliferation and cell survival. Third panel: the aggregation of CD271 with sortilin triggers apoptosis in response to neurotrophin precursors, e.g., pro-NGF. Apoptosis is induced via the recruitment of TRAF6 (tnf-receptor associated factor 6), NRAGE/MAGED1 and NRIF to the dead domain (DD) of CD271 via c-jun n-terminal-kinase (JNK) or via activation of NFĸB. Fourth panel: CD271 triggers the activation of RHOA (RAS-homolog family member A) and RHO-kinases which in turn activate LIM-kinase (LIMK1) and ERM proteins (EZR; ezrin, RDX, radixin and MSN; moesin) to control cell migration in conjunction with nogo receptor/RTN4R (reticulon 4 receptor).
